Ghrelin as a Biomarker of “Immunometabolic Depression” and Its Connection with Dysbiosis
Ghrelin as a Biomarker of “Immunometabolic Depression” and Its Connection with Dysbiosis. Agata Gajewska, et al. Nutrients. 2023 Sep;15(18):3960. PMC10537261, F3

A schematic diagram demonstrating ghrelin’s effect on two major brain regions, namely, the hypothalamic arcuate nucleus (ARC) and the ventral tegmental area (VTA), and its relationship with reward response, obesity, hedonic eating, anxiety, and depression. Plasma ghrelin levels rise in response to psychological stress, activating the hedonic signaling pathway and promoting the consumption of food. This stress-related hyperphagia and food reward behavior lead to an increase in body weight, which has been associated with major depressive disorder and anxiety. NPY/AgRP neurons—neuropeptide Y/agouti-related peptide neurons. GHSR-1a—growth hormone secretagogue receptor; +—stimulating; −—inhibiting.

Automatic matches of the figure's words to Homo sapiens gene names (unchecked): ARC, AGRP, NPY
